Gluconeogenesis in Staphylococcus aureus (strain Mu50 / ATCC 700699)

Class: Carbohydrate biosynthesis

Member: Fructose-1,6-bisphosphatase class 3, gene fbp (SAV2516), UniProt Q99RB9, EC 3.1.3.11
  beta-D-fructose 1,6-bisphosphate + H2O = beta-D-fructose 6-phosphate + phosphate [RHEA:11064]
  Cofactors: Mn(2+)
  Evidence for the pathway: by sequence model
Member: Phosphoenolpyruvate carboxykinase (ATP), gene pckA (SAV1791), UniProt P0A0B3, EC 4.1.1.49
  oxaloacetate + ATP = phosphoenolpyruvate + ADP + CO2 [RHEA:18617]
  Cofactors: Mn(2+)
  Location: Cytoplasm
  Evidence for the pathway: by sequence model
Member: Glucose-6-phosphate isomerase, gene pgi (SAV0962), UniProt P64194, EC 5.3.1.9
  alpha-D-glucose 6-phosphate = beta-D-fructose 6-phosphate [RHEA:11816]
  Location: Cytoplasm
  Function: Catalyzes the reversible isomerization of glucose-6-phosphate to fructose-6-phosphate.
  Evidence for the pathway: by sequence model
Member: Triosephosphate isomerase, gene tpiA (SAV0774), UniProt P68822, EC 5.3.1.1
  D-glyceraldehyde 3-phosphate = dihydroxyacetone phosphate [RHEA:18585]
  Location: Cytoplasm
  Evidence for the pathway: by sequence model
